Drug group: Ceftibuten
KEGG drug group DG00583

[Class]
* Antibacterial
* DG01710  beta-Lactam antibiotic
* DG01714  Cephalosporin skeleton group
* DG01488  Cephem
* DG01776  Third-generation cephalosporin

[Members]
* D00922  Ceftibuten (USAN/INN)
* D02121  Ceftibuten hydrate (JP19)

[Comment]
* ATC code: J01DD14
